# 7-Hydroxy-1,2,3,6,8-pentachlorodibenzofuran
KEGG compound C15244
Also called: 2,4,7,8,9-Pentachloro-3-dibenzofuranol

Properties
- Formula: C12H3Cl5O2
- Exact mass: 353.8576
- Mol weight: 356.416

Cross-references
- PubChem: 17396241
- ChEBI: 79746
- NIKKAJI: J2.791.384I
